One subsystem of Curated model of A. baumannii AB5075 (BioModels MODEL2406250009), a genome-scale metabolic model of Acinetobacter baumannii AB5075: 1 reaction and 3 genes.
The model assigns no subsystems; reactions are grouped by the KEGG pathway of their KEGG reaction, so a group may be only a fragment of its pathway.

1. Acetolactate synthase, EC 2.2.1.6
   H+ + 2 Pyruvate → (S)-2-Acetolactate + CO2  (cytosol)
   Genes: ABUW_3357 or ABUW_2941 or (ABUW_3356 and ABUW_3357)

Genes: ABUW_3357, ABUW_2941, ABUW_3356

Subsystem: C5-Branched dibasic acid metabolism